A compound

## Properties
* Formula: C16H26N2O16P2
* Exact mass: 564.0758
* Mol weight: 564.33

## Reactions
* dTTP + D-Glucose 1-phosphate <=> Diphosphate + this compound (R02328, EC 2.7.7.24)
* this compound + 2 NADP+ + H2O <=> dTDP-D-glucuronate + 2 NADPH + 2 H+ (R02983, EC 1.1.1.-)
* this compound <=> dTDP-galactose (R02984, EC 5.1.3.2)
* this compound <=> dTDP-4-oxo-6-deoxy-D-glucose + H2O (R06513, EC 4.2.1.46)
* this compound + 2 NAD+ + H2O <=> dTDP-D-glucuronate + 2 NADH + 2 H+ (R11471, EC 1.1.1.-)

## Pathways
* Amino sugar and nucleotide sugar metabolism (map00520)
* Streptomycin biosynthesis (map00521)
* Polyketide sugar unit biosynthesis (map00523)
* Acarbose and validamycin biosynthesis (map00525)
* O-Antigen nucleotide sugar biosynthesis (map00541)
* Biosynthesis of vancomycin group antibiotics (map01055)
* Metabolic pathways (map01100)
* Biosynthesis of secondary metabolites (map01110)
* Biosynthesis of nucleotide sugars (map01250)

## Modules
* dTDP-L-Rha biosynthesis, Glc-1P => dTDP-L-Rha (M00793)
* dTDP-6-deoxy-L-Tal biosynthesis, Glc-1P => dTDP-6-deoxy-L-Tal (M01022)
* dTDP-D-Fuc3NAc biosynthesis, Glc-1P => dTDP-D-Fuc3NAc (M01023)
* dTDP-Qui3NAc biosynthesis, Glc-1P => dTDP-Qui3NAc (M01024)
* dTDP-D-Fuc4NAc biosynthesis, Glc-1P => dTDP-D-Fuc4NAc (M01025)
* dTDP-Qui4NAc biosynthesis, Glc-1P => dTDP-Qui4NAc (M01026)
* dTDP-D-Fucf biosynthesis, Glc-1P => dTDP-D-Fucf (M01027)

## Classification
* Nucleotide sugars [br08020.html] > Monosaccharides vs nucleotides

This compound is dTDP-glucose.
KEGG compound C00842
Also called: dTDP-D-glucose; dTDP-alpha-D-glucose

## Cross-references
* CAS: 2196-62-5
* PubChem: 4099
* ChEBI: 15700
* KNApSAcK: C00007456
* PDB-CCD: DAU[PDBj]
* J-GLOBAL: J631.152K
